A human disease entry

[Genes]
* WNT10A (Wnt family member 10A)

[Pathways]
* Signaling pathways regulating pluripotency of stem cells (hsa04550)
* Wnt signaling pathway (hsa04310)
* Melanogenesis (hsa04916)
* Hippo signaling pathway (hsa04390)

[Networks]
* WNT signaling (nt06505)

This disease is Odontoonychodermal dysplasia.
KEGG disease H00646
Category: Congenital malformation

Odontoonychodermal dysplasia (OODD) is a rare autosomal recessive ectodermal dysplasia that presents dry hair, severe hypodontia, smooth tongue, onychodysplasia, and keratoderma of palms and soles.

[Classification]
* Human diseases in ICD-11 classification > 20 Developmental anomalies > Multiple developmental anomalies or syndromes > LD27  Syndromes with skin or mucosal anomalies as a major feature
* Pathway-based classification of diseases > Signal transduction > nt06505  WNT signaling

[Cross-references]
* ICD-11: LD27.0Y
* MeSH: C537742
* OMIM: 257980

[References]
* Fadhil M et al. Odontoonychodermal dysplasia: a previously apparently undescribed ectodermal dysplasia. Am J Med Genet 14:335-46 (1983) PMID:6837628
* Priolo M. Ectodermal dysplasias: an overview and update of clinical and molecular-functional mechanisms. Am J Med Genet A 149A:2003-13 (2009) doi:10.1002/ajmg.a.32804
* Adams BB. Odonto-onycho-dermal dysplasia syndrome. J Am Acad Dermatol 57:732-3 (2007) doi:10.1016/j.jaad.2007.04.015
* Adaimy L et al. Mutation in WNT10A is associated with an autosomal recessive ectodermal dysplasia: the odonto-onycho-dermal dysplasia. Am J Hum Genet 81:821-8 (2007) PMID:17847007 [WNT10A]
